Pathway figure: Alternative splicing as a key player in the fine‐tuning of the immunity response in Arabidopsis
Paper: Alternative splicing as a key player in the fine‐tuning of the immunity response in Arabidopsis . Joanna Kufel, et al. Mol Plant Pathol. 2022 Aug;23(8):1226-1238. PMC9276941, F2
Candidate Homo sapiens genes, from OCR of the figure and alias matching: BAK1

Caption: Alternative splicing (AS) of CPK28 regulates plant immunity. The pathogen‐associated molecular pattern (PAMP)‐triggered immunity response triggered by flg22 is mediated by the pattern recognition receptor complex FLS2 and BAK1. FLS2 together with BAK1 phosphorylate the cytoplasmic kinase BIK1, which acts as a positive regulator of the FLS2 signalling pathway. BIK1 phosphorylates RBOHD (RESPIRATORY BURST OXIDASE HOMOLOGUE D) to regulate reactive oxygen species production. BIK1 also phosphorylates MPK4, one of the mitogen‐activated protein kinases that constitute the PAMP‐induced signalling cascade leading to the activation of transcription factors that control the expression of defence genes. MPK4 regulates AS of a number of pathogen response genes, splicing factors (SFs), transcription factors (TFs), cysteine‐rich receptor‐like kinases (CRKs), and RNA‐binding proteins (RBPs). CPK28 acts as a negative immunity regulator through the association and phosphorylation of BIK1, which facilitates its turnover, and also through the phosphorylation of E3 PUB25/26 ligases, which polyubiquitinate BIK1 for proteasome‐mediated degradation. In turn, CPK28 activity requires its autophosphorylation or transphosphorylation by BIK1 at Ser318. The synthesis of a full‐length active CPK28 involves canonical splicing of its pre‐mRNA, which is promoted by association of the phosphorylated RNA‐binding protein IRR. During activation induced by plant elicitor peptides (Peps), IRR is dephoshorylated and dissociates from CPK28, resulting in accumulation of the PTC‐containing intron retention (IR) variant that yields a truncated inactive protein, leading to BIK1 stabilization and consequently a stronger defence response.
